asip1 (ZFIN:ZDB-GENE-060215-1)
GO-CAM causal activity model. Organism: Danio rerio.

Annotated activities:
- asip1 acts causally upstream of or within pigmentation [mutant phenotype: PMID 30837630]